Sepiapterin (cpd00622) in ModelSEED biochemistry

formula C9H11N5O3, charge 0, mass 237.0; SMILES C[C@H](O)C(=O)C1=Nc2c([nH]c(=N)[nH]c2=O)NC1; InChIKey VPVOXUSPXFPWBN-VKHMYHEASA-N

Synonyms: 6-lactoyl-7,8-dihydropterin

KEGG C00835; MetaCyc CPD-374; BiGG 6pthp

Formed in:
- NADP + 7,8-Dihydrobiopterin <=> NADPH + H+ + Sepiapterin (rxn02132, EC 1.1.1.153)
- NADP + L-threo-7,8-Dihydrobiopterin <=> NADPH + H+ + Sepiapterin (rxn16835, EC 1.1.1.325)
Consumed in:
- H2O + Sepiapterin => NH3 + Xanthopterin-B2 (rxn02131, EC 3.5.4.24)